Pathway figure: Regulatory circuits driven by liganded ER-alpha for DNA stabilization (A), cell proliferation (B), and fuel supply (C)
Paper: Compensatory Estrogen Signal Is Capable of DNA Repair in Antiestrogen-Responsive Cancer Cells via Activating Mutations. Zsuzsanna Suba. J Oncol. 2020;2020:5418365. PMC7407016, F1
Candidate Homo sapiens genes, from OCR of the figure and alias matching: IGF1R, EGFR, BRCA1, MTOR, IRS1

Caption: Regulatory circuits driven by liganded ER-alpha for DNA stabilization (A), cell proliferation (B), and fuel supply (C). Circuit A: Estrogen- (E2) activated estrogen receptor alpha (ERα) upregulates estrogen signaling via a regulatory circuit together with genome stabilizer protein (BRCA1) and aromatase enzyme (A450). Activated ER-alpha induces messenger RNA (mRNA) expressions on ESR1, BRCA1, and Cyp19A aromatase promoter regions upregulating the synthesis of ER-alpha, BRCA1, and aromatase enzyme. Aromatase enzyme produces estrogen hormones for further ER activation. In addition, activated ER-alpha may induce activating mutations on ESR1, BRCA1, and Cyp19A genes through the expression and activation of appropriate long noncoding RNAs (lncRNAs). In addition, ER-alpha and BRCA proteins are capable of direct binding as transcriptional factors regulating each other's activity. Circuit B: Estrogen activated ERα is the crucial regulator of increased and decreased cell proliferation in strong interplay with membrane-associated tyrosine kinase growth factor receptors, EGFRs and IGF-1Rs. ERs regulate the expression and activation of growth factors (GFs) and their receptors. Transduction of growth factor signaling (GFS) induces kinase cascades via PI3-K/AKT/mTOR and RAS/RAF/MEK/MAPK pathways, which are transmitted into the nucleus inducing expressions of specific genes through an unliganded activation of ERs. Circuit C: Estrogen activated ERα is the regulator of all steps of cellular glucose uptake and the maintenance of glucose homeostasis. Estrogen-regulated genes stimulate both insulin synthesis and insulin receptor (IR) expression. Activated ERα stimulates the expression and activation of GLUT4 facilitating cellular glucose uptake. In addition, estrogen-activated ERα at the plasma membrane stimulates the kinase cascade of the PI3-K/AKT/mTOR pathway via IRS-1 activation. These signals induce specific gene expressions in the nucleus conferred by unliganded ERα activation. CA: coactivator, AF2: ligand binding domain, and AF1: nonligand binding domain.
